Left side:
- 1-hydroxy-3-{[2-(1,1-dimethylallyl)-indol-3-yl]methyl}-6H,7H,8H-5lambda(5)-pyrrolo[1,2-a]pyrazine [1-hydroxy-3-{[2-(1,1-dimethylallyl)-indol-3-yl]methyl}-6H,7H,8H-5λ5-pyrrolo[1,2-a]pyrazin-5-ylium]: CHEBI:145657; formula C21H24N3O, charge 1; SMILES C=CC(C)(C)c1[nH]c2ccccc2c1Cc1c[n+]2c(c(O)n1)CCC2
- NADPH [NADPH(4−)]: CHEBI:57783; formula C21H26N7O17P3, charge -4; SMILES NC(=O)C1=CN([C@@H]2O[C@H](COP(=O)([O-])OP(=O)([O-])OC[C@H]3O[C@@H](n4cnc5c(N)ncnc54)[C@H](OP(=O)([O-])[O-])[C@@H]3O)[C@@H](O)[C@H]2O)C=CC1
- H(+) [hydron]: CHEBI:15378; formula H, charge 1; SMILES [H+]
Right side:
- 1-hydroxy-3-{[2-(1,1-dimethylallyl)-indol-3-yl]methyl}-4H,6H,7H,8H-pyrrolo[1,2-a]pyrazine [1-hydroxy-3-{[2-(1,1-dimethylallyl)-indol-3-yl]methyl}-4H,6H,7H,8H-pyrrolo[1,2-a]pyrazin-2-ium]: CHEBI:145675; formula C21H26N3O, charge 1; SMILES C=CC(C)(C)c1[nH]c2ccccc2c1CC1=[NH+]C(O)=C2CCCN2C1
- NADP(+) [NADP(3−)]: CHEBI:58349; formula C21H25N7O17P3, charge -3; SMILES NC(=O)c1ccc[n+]([C@@H]2O[C@H](COP(=O)([O-])OP(=O)([O-])OC[C@H]3O[C@@H](n4cnc5c(N)ncnc54)[C@H](OP(=O)([O-])[O-])[C@@H]3O)[C@@H](O)[C@H]2O)c1
Reaction SMILES (left to right): C=CC(C)(C)C1=C(CC2=NC(O)=C3CCC[N+]3=C2)C2=C(C=CC=C2)N1.NC(=O)C1=CN([C@@H]2O[C@H](COP(=O)([O-])OP(=O)([O-])OC[C@H]3O[C@@H](N4C=NC5=C4N=CN=C5N)[C@H](OP(=O)([O-])[O-])[C@@H]3O)[C@@H](O)[C@H]2O)C=CC1.[H+]>>C=CC(C)(C)C1=C(CC2=[NH+]C(O)=C3CCCN3C2)C2=C(C=CC=C2)N1.NC(=O)C1=CC=C[N+]([C@@H]2O[C@H](COP(=O)([O-])OP(=O)([O-])OC[C@H]3O[C@@H](N4C=NC5=C4N=CN=C5N)[C@H](OP(=O)([O-])[O-])[C@@H]3O)[C@@H](O)[C@H]2O)=C1
Status: approved, chemically balanced.

Enzymes curated in Swiss-Prot (1 proteins, 1 organisms):
- Malbranchea aurantiaca: malC, Short-chain dehydrogenase/reductase malC (L0E4F8; physiological direction left-to-right; experimental; PMID:31548667)

Literature: PMID:31548667

These participants make up RHEA:62300: 1-hydroxy-3-{[2-(1,1-dimethylallyl)-indol-3-yl]methyl}-6H,7H,8H-5lambda(5)-pyrrolo[1,2-a]pyrazine + NADPH + H(+) = 1-hydroxy-3-{[2-(1,1-dimethylallyl)-indol-3-yl]methyl}-4H,6H,7H,8H-pyrrolo[1,2-a]pyrazine + NADP(+)
